MNXR163219: UDP 2 acetamido 2 6 dideoxy D xylo 4 hexulose

Reaction: UDP 2 acetamido 2 6 dideoxy D xylo 4 hexulose + NADH = UDP 2 acetamido 2 deoxy D quinovose + NAD(+)
Not balanced or not checked.
Compounds:
- UDP 2 acetamido 2 6 dideoxy D xylo 4 hexulose (MNXM1094416; biggM:ukquivo)
- NADH (MNXM10; chebi:57945), C21H27N7O14P2, charge -2, SMILES NC(=O)C1=CN([C@@H]2O[C@H](COP(=O)([O-])OP(=O)([O-])OC[C@H]3O[C@@H](N4C=NC5=C4N=CN=C5N)[C@H](O)[C@@H]3O)[C@@H](O)[C@H]2O)C=CC1
- UDP 2 acetamido 2 deoxy D quinovose (MNXM1094427; biggM:uquivo)
- NAD(+) (MNXM8; chebi:57540), C21H26N7O14P2, charge -1, SMILES NC(=O)C1=CC=C[N+]([C@@H]2O[C@H](COP(=O)([O-])OP(=O)([O-])OC[C@H]3O[C@@H](N4C=NC5=C4N=CN=C5N)[C@H](O)[C@@H]3O)[C@@H](O)[C@H]2O)=C1

The same reaction in each source database:
- BiGG UKQUIVORx (UDP 2 acetamido 2 6 dideoxy D xylo 4 hexulose): Nicotinamide adenine dinucleotide + UDP 2 acetamido 2 deoxy D quinovose = H+ + Nicotinamide adenine dinucleotide - reduced + UDP 2 acetamido 2 6 dideoxy D xylo 4 hexulose
